SBML model, repository sybila/biodivine-boolean-models: T-LGL Survival Network 2008 (part 1 of 2)

Publication: PMID 18852469

T cell large granular lymphocyte (T-LGL) leukemia features a clonal expansion of antigen-primed, competent, cytotoxic T lymphocytes (CTL). To systematically understand signaling components that determine the survival of CTL in T-LGL leukemia, we constructed a T-LGL survival signaling network by integrating the signaling pathways involved in normal CTL activation and the known deregulations of survival signaling in leukemic T-LGL. This network was subsequently translated into a predictive, discrete, dynamic model. Our model suggests that the persistence of IL-15 and PDGF is sufficient to reproduce all known deregulations in leukemic T-LGL. This finding leads to the following predictions: (i) Inhibiting PDGF signaling induces apoptosis in leukemic T-LGL. (ii) Sphingosine kinase 1 and NF?B are essential for the long-term survival of CTL in T-LGL leukemia. (iii) NF?B functions downstream of PI3K and prevents apoptosis through maintaining the expression of myeloid cell leukemia sequence 1. (iv) T box expressed in T cells (T-bet) should be constitutively activated concurrently with NF?B activation to reproduce the leukemic T-LGL phenotype. We validated these predictions experimentally. Our study provides a model describing the signaling network involved in maintaining the long-term survival of competent CTL in humans. The model will be useful in identifying potential therapeutic targets for T-LGL leukemia and generating long-term competent CTL necessary for tumor and cancer vaccine development.

Compartments: extracellular; cytosol

Species
- IL15: symbol S_1; in extracellular; fixed. External activator in the 2008 T-LGL Survival Signaling Network
- PDGF: symbol S_4; in extracellular; fixed. External activator in the 2008 T-LGL Survival Signaling Network
- CD45: symbol S_6; in extracellular; fixed. Protein Tyrosine Phosphatase, receptor type, C UniProt ID: P08575
- Stimuli2: symbol S_18; in extracellular; fixed. External activator in the 2008 T-LGL Survival Signaling Network
- Stimuli: symbol S_32; in extracellular; fixed. External activator in the 2008 T-LGL Survival Signaling Network
- IFN: symbol S_41; in extracellular; fixed. External Activator in the 2008 T-LGL Survival Signaling Network
- TAX: symbol S_52; in extracellular; fixed. External activator in the 2008 T-LGL Survival Signaling Network
- NFAT: symbol S_2; in cytosol; initial 0; levels 0-1. nuclear factor of activated T-cells, cytoplasmic, calcineurin-dependent (NFAT homolog)
- IFNGT: symbol S_3; in cytosol; initial 0; levels 0-1. transcript of interferon, gamma
- Ceramide: symbol S_5; in cytosol; initial 0; levels 0-1. Ceramide, a small molecule for more info: http://www.ncbi.nlm.nih.gov/mesh/68002518
- GPCR: symbol S_7; in cytosol; initial 0; levels 0-1. G protein coupled receptors (mouse) UniProt AccessionID: P35413
- FasT: symbol S_8; in cytosol; initial 0; levels 0-1. transcript of Fas (TNF receptor superfamily, member 6)
- Fas: symbol S_9; in cytosol; initial 0; levels 0-1. Fas (TNF receptor superfamily, member 6) Uniprot ID: P25445
- GZMB: symbol S_10; in cytosol; initial 0; levels 0-1. Granzyme B (granzyme 2, cytotoxic T-lymphocyte-associated serine esterase 1) [Homo sapiens (human)]
- CREB: symbol S_11; in cytosol; initial 0; levels 0-1. cAMP responsive element binding protein 1 Cyclic AMP-responsive element-binding protein 1 UniProt ID: P16220 Gene Name: CREB1
- sFas: symbol S_12; in cytosol; initial 0; levels 0-1. Fas (TNF receptor superfamily, member 6)
- SPHK1: symbol S_13; in cytosol; initial 0; levels 0-1. sphingosine kinase 1 UniProt AccessionID: Q9NYA1 Fore more info: http://www.ncbi.nlm.nih.gov/mesh/67022648
- GRB2: symbol S_14; in cytosol; initial 0; levels 0-1. Growth factor receptor-bound protein 2 UniProt ID: P62993 Gene Name: GRB2 Gene ID: 2885
- IFNG: symbol S_15; in cytosol; initial 0; levels 0-1. Interferon, gamma [Homo sapiens(human)] UniProt Accession ID: P01579 Gene
- GAP: symbol S_16; in cytosol; initial 0; levels 0-1. GTPase-activating protein 1 (GAP1) [fruit fly] UniProt ID: P48423 Gene Name: gap1
- PI3K: symbol S_17; in cytosol; initial 0; levels 0-1. PIK3CA = phosphoinositide-3-kinase, catalytic, alpha polypeptide UniProt ID: P42336
- PDGFR: symbol S_19; in cytosol; initial 0; levels 0-1. platelet-derived growth factor receptor, alpha polypeptide UniProt AccessionID: P09619
- IL2: symbol S_20; in cytosol; initial 0; levels 0-1. Interleukin 2 [Homo sapiens (human)]
- MEK: symbol S_21; in cytosol; initial 0; levels 0-1. mitogen-activated protein kinase kinase 1 MAP2K5: UniProt Accession ID: Q13163 MAP2K6: UniProt Accession ID: P52564 MAP2K3: UniProt Accession ID: P467
- TPL2: symbol S_22; in cytosol; initial 0; levels 0-1. Mitogen-activated protein kinase kinase kinase 8 [Homo sapiens (human)] UniProt Accession ID: P41279
- Proliferation: symbol S_23; in cytosol; initial 0; levels 0-1. Cell Event [1]
- LCK: symbol S_24; in cytosol; initial 0; levels 0-1. lymphocyte specific Src-family protein tyrosine kinase p56lck UniProt ID: P06239 Gene Name: LCK
- P27: symbol S_25; in cytosol; initial 0; levels 0-1. cyclin-dependent kinase inhibitor 2B (CDKN2B) UniProt Accession ID: P42772 cyclin-dependent kinase inhibitor 1A (CDKN1A) UniProt Accession ID: Q6FI05 cyclin-dependent kinase inhibitor 1B (CDKN1B) UniProt
- SMAD: symbol S_26; in cytosol; initial 0; levels 0-1. small mothers against decapentaplegic 2 UniProt AccessionID: Q15796
- DISC: symbol S_27; in cytosol; initial 0; levels 0-1. Death inducing signaling complex UniProt AcessionID: O14763 For more info: http://www.ncbi.nlm.nih.gov/mesh/?term=death+inducing+signaling+complex
- SOCS: symbol S_28; in cytosol; initial 0; levels 0-1. Cytokine inducible SH2-containing protein [Homo sapiens (human)]
- TRADD: symbol S_29; in cytosol; initial 0; levels 0-1. TNFRSF1A-associated via death domain [Homo sapiens (human)]
- S1P: symbol S_30; in cytosol; initial 0; levels 0-1. Sphingosine-1-phosphate PubChem ID: 5283560
- A20: symbol S_31; in cytosol; initial 0; levels 0-1. Tumor necrosis factor, alpha-induced protein 3 UniProt Accession ID: P21580
- CTLA4: symbol S_33; in cytosol; initial 0; levels 0-1. cytotoxic T-lymphocyte-associated protein 4 UniProt AccessionID: P16410 Gene Name: CTLA4
- TCR: symbol S_34; in cytosol; initial 0; levels 0-1. Zeta-chain (TCR) associated protein kinase 70kDa [Homo sapiens(human)]
- IL2RBT: symbol S_35; in cytosol; initial 0; levels 0-1. transcript of interleukin 2 receptor, beta; presence of the interleukin 2 low affinity receptor complex; also response to interleukin 15
- PLCG1: symbol S_36; in cytosol; initial 0; levels 0-1. Phospholipase C, gamma 1 UniProt Accession ID: Q4LE43
- NFKB: symbol S_37; in cytosol; initial 0; levels 0-1. nuclear factor of kappa light polypeptide gene enhancer in B-cells 1 & RELA
- Caspase: symbol S_38; in cytosol; initial 0; levels 0-1. Caspase3, Apoptosis cysteine related peptidase UniProt Accession ID: P42574
- IL2RA: symbol S_39; in cytosol; initial 0; levels 0-1. Formation of the interleukin 2 high affinity receptor complex with the interleukin 2 receptor: alpha, beta, gamma
- BclxL: symbol S_40; in cytosol; initial 0; levels 0-1. Bcl-2-like protein 1 (BCL2L1) UniProt Accession ID: Q07817 B-cell CLL/lymphoma2 (BCL2) UniProt Accession ID: P10415
- TBET: symbol S_42; in cytosol; initial 0; levels 0-1. T-box expressed in T cells T-box 21 (TBX21) UniProt Accession ID: Q9UL17
- BID: symbol S_43; in cytosol; initial 0; levels 0-1. BH3 interacting domain death agonist [Homo sapiens (human)] UniProt Accession ID: P55957
- TNF: symbol S_44; in cytosol; initial 0; levels 0-1. tumor necrosis factor (TNF superfamily, member 2) UniProt Accession ID: P01375
- IL2RB: symbol S_45; in cytosol; initial 0; levels 0-1. Formation of the interleukin 2 low affinity receptor complex with interleukin 2 receptor, beta, gamma, also response to interleukin 15 UniProt Accession ID: P14784
- RAS: symbol S_46; in cytosol; initial 0; levels 0-1. Raspberry Ras-like protein 2 (RAS) UniProt ID: P04388 Gene Name: ras
- RANTES: symbol S_47; in cytosol; initial 0; levels 0-1. CCL5 chemokine (C-C motif) ligand 5 RANTES Overexpression; elevation in patient sera 9 UniProt AccessionID: P13501 CCL3 chemokine (C-C motif) ligand 3 MIP-1-alp
- STAT3: symbol S_48; in cytosol; initial 0; levels 0-1. signal transducer and activator of transcription 3 (acute-phase response factor) (STAT3) UniProt Accession ID: P40763 Gene Name: STAT3 Gene ID: 6774 signal tra